Automatic matches of the figure's words to Homo sapiens gene names (unchecked): APC, LRP6, LRP5, TGFBR2, TGFBR1, SMAD2, SMAD3, SMAD7, CDH1, GSK3B, GLI1, GLI2, SMO, SFRP1, DKK2
Automatic matches of the figure's words to Mus musculus gene names (unchecked): Apc, Lrp6, Lrp5, Tgfbr2, Tgfbr1, Smad2, Smad3, Smad7, Cdh1, Gsk3b, Gli1, Gli2, Smo, Sfrp1, Dkk2

Caption: Interplay of the Wnt pathway with other pathways. Summary of the interaction of the Wnt pathway components (depicted in green) with other signaling pathways, including the Hippo pathway (depicted in blue), TGF-β pathway (depicted in magenta), Hedgehog pathway (depicted in purple), and Notch pathway (depicted in red). The Hippo pathway helps in the stabilization of β-catenin by inhibiting YAP’s interaction with the Wnt destruction complex, thereby preventing the recruitment of βTrCP. TGF-β signaling has synergistic effects with Wnt signaling. SMAD7 can help in preventing the GSK-3β mediated β-catenin degradation. The Hedgehog effector Gli1/2 can inhibit Wnt target gene expression by directly binding to the β-catenin/TCF complex. It can also drive the expression of the Wnt inhibitor sFRP1. The Notch signaling transcription factor, NICD, interacts with β-catenin. NICD can promote Wnt signaling by promoting the expression of the Wnt ligands. However, the Wnt inhibitor DKK2 is also a target of NICD. NICD itself is a substrate of GSK-β.
Paper: Epigenetic Regulation of the Wnt/β-Catenin Signaling Pathway in Cancer. Ankita Sharma, et al. Front Genet. 2021;12:681053. PMC8450413, F3
Pathway figure: Epigenetic Regulation of the Wnt/Beta-Catenin Signaling Pathway in Cancer
